Compound: Aerophobin 1
KEGG compound C17162

[Properties]
* Formula: C15H16Br2N4O4
* Exact mass: 473.9538
* Mol weight: 476.12

[Cross-references]
* CAS: 87075-24-9
* PubChem: 96023605
* ChEBI: 80952
* KNApSAcK: C00047700
* NIKKAJI: J327.328H
